Pathway figure: IRAK1 kinase drives distinct prosurvival responses to microbial infection and ionizing radiation
Paper: Targeting the Innate Immune Kinase IRAK1 in Radioresistant Cancer: Double-Edged Sword or One-Two Punch?. Peter H. Liu, et al. Front Oncol. 2019;9:1174. PMC6866135, F1
Text mining of the figure suggests these Homo sapiens genes: MYD88, PIN1, IRAK4, IRAK1, TRAF6

Caption: IRAK1 kinase drives distinct prosurvival responses to microbial infection and ionizing radiation. (A) Diagram of the TLR signaling cascade which stimulates immune cell survival and inflammation in response to pathogen sensing. Ligated TLRs recruit MyD88 to trigger Myddosome (MyD88-IRAK4-IRAK1) formation, resulting in the activation of IRAK1 and release of the kinase from the complex. In turn, the activated form of IRAK1 binds TRAF6 to enable TRAF6-mediated activation of multiple pathways involved in anti-apoptotic and pro-inflammatory signaling. (B) Diagram of the newly identified IRAK1 signaling pathway triggered by IR, which involves IRAK4 but not MyD88 and antagonizes apoptosis through a different route involving inhibition of PIDDosome formation. Note that while IRAK1 catalytic activity is required in the radiation response (as symbolized by a green glare), it is dispensable for microbial responses relying on TRAF6 as signaling intermediate downstream of IRAK1.
